# SMARCE1 (SWI/SNF related BAF chromatin remodeling complex subunit E1)

Organism: Homo sapiens
Source: CollecTRI2
Regulator class: DNA-binding transcription factor
Content: signed links from curated resources and from text mining of abstracts (ExTRI2); counts in brackets are statements of an increase or a decrease

Activated targets (11):
- PTK2 (protein tyrosine kinase 2): ExTRI2 (2 up, 0 down); PMID 27495308
- ODC1 (ornithine decarboxylase 1): ExTRI2; PMID 35978151
- CYP2E1 (cytochrome P450 family 2 subfamily E member 1): ExTRI2 (2 up, 0 down); PMID 26926595
- AR (androgen receptor): ExTRI2; PMID 21949845
- ABCG2 (ATP binding cassette subfamily G member 2 (JR blood group)): ExTRI2 (2 up, 0 down); PMID 25611552
- E2F2 (E2F transcription factor 2): ExTRI2; PMID 35978151
- PLK1 (polo like kinase 1): ExTRI2; PMID 35978151
- HIF1A (hypoxia inducible factor 1 subunit alpha): ExTRI2; PMID 27495308
- EREG (epiregulin): ExTRI2; PMID 16769725
- BBC3 (BCL2 binding component 3): ExTRI2 (2 up, 0 down); PMID 31971251
- FOXO3 (forkhead box O3): ExTRI2; PMID 31971251

Repressed targets (6):
- CD4 (CD4 molecule): ExTRI2 (0 up, 6 down); PMID 27149204, 19180471, 12110891
- CBX2 (chromobox 2): ExTRI2; PMID 25656847
- BCL2L11 (BCL2 like 11): ExTRI2; PMID 27495308
- MYOG (myogenin): ExTRI2, NTNU Curated (0 up, 3 down); PMID 21543328
- NANOG (Nanog homeobox): ExTRI2 (0 up, 2 down); PMID 19785031
- EGFR (epidermal growth factor receptor): ExTRI2 (0 up, 3 down); PMID 25656847

Targets with no sign in the literature, given a positive sign by the database's default rules (3):
- CCND1 (cyclin D1): ExTRI2; PMID 33670012
- ESR1 (estrogen receptor 1): ExTRI2; PMID 20215511
- SCN2A (sodium voltage-gated channel alpha subunit 2): ExTRI2; PMID 12192000
